RHEA:19397: phosphopantothenate--cysteine ligase (CTP)

Enzyme classification: EC 6.3.2.5, phosphopantothenate--cysteine ligase (CTP)
Equation: (R)-4'-phosphopantothenate + L-cysteine + CTP = N-[(R)-4-phosphopantothenoyl]-L-cysteine + CMP + diphosphate + H(+)
Left side:
- (R)-4'-phosphopantothenate [(R)-4'-phosphonatopantothenate(3−)]: CHEBI:10986; formula C9H15NO8P, charge -3; SMILES CC(C)(COP(=O)([O-])[O-])[C@@H](O)C(=O)NCCC(=O)[O-]
- L-cysteine [L-cysteine zwitterion]: CHEBI:35235; formula C3H7NO2S, charge 0; SMILES [NH3+][C@@H](CS)C(=O)[O-]
- CTP [CTP(4−)]: CHEBI:37563; formula C9H12N3O14P3, charge -4; SMILES Nc1ccn([C@@H]2O[C@H](COP(=O)([O-])OP(=O)([O-])OP(=O)([O-])[O-])[C@@H](O)[C@H]2O)c(=O)n1
Right side:
- N-[(R)-4-phosphopantothenoyl]-L-cysteine [N-[(R)-4-phosphonatopantothenoyl]-L-cysteinate(3−)]: CHEBI:59458; formula C12H20N2O9PS, charge -3; SMILES CC(C)(COP(=O)([O-])[O-])[C@@H](O)C(=O)NCCC(=O)N[C@@H](CS)C(=O)[O-]
- CMP [cytidine 5'-monophosphate(2−)]: CHEBI:60377; formula C9H12N3O8P, charge -2; SMILES Nc1ccn([C@@H]2O[C@H](COP(=O)([O-])[O-])[C@@H](O)[C@H]2O)c(=O)n1
- diphosphate [diphosphate(3−)]: CHEBI:33019; formula HO7P2, charge -3; SMILES O=P([O-])([O-])OP(=O)([O-])O
- H(+) [hydron]: CHEBI:15378; formula H, charge 1; SMILES [H+]
Reaction SMILES (left to right): CC(C)(COP(=O)([O-])[O-])[C@@H](O)C(=O)NCCC(=O)[O-].[NH3+][C@@H](CS)C(=O)[O-].NC1=NC(=O)N([C@@H]2O[C@H](COP(=O)([O-])OP(=O)([O-])OP(=O)([O-])[O-])[C@@H](O)[C@H]2O)C=C1>>CC(C)(COP(=O)([O-])[O-])[C@@H](O)C(=O)NCCC(=O)N[C@@H](CS)C(=O)[O-].NC1=NC(=O)N([C@@H]2O[C@H](COP(=O)([O-])[O-])[C@@H](O)[C@H]2O)C=C1.O=P([O-])([O-])OP(=O)([O-])O.[H+]
Status: approved, chemically balanced.
Gene Ontology function: GO:0004632 phosphopantothenate--cysteine ligase activity
Cross-references: EcoCyc P-PANTOCYSLIG-RXN; MetaCyc P-PANTOCYSLIG-RXN; KEGG R04231

Enzymes curated in Swiss-Prot (23 proteins, 22 organisms):
- Escherichia coli (strain K12): coaBC, Coenzyme A biosynthesis bifunctional protein CoaBC (P0ABQ0; experimental; PMID:11278255, PMID:12140293, PMID:14686929)
- Homo sapiens (Human): PPCS, Phosphopantothenate--cysteine ligase (Q9HAB8; physiological direction left-to-right; experimental; PMID:11923312)
- Methanocaldococcus jannaschii (strain ATCC 43067 / DSM 2661 / JAL-1 / JCM 10045 / NBRC 100440) (Methanococcus jannaschii): coaBC, Coenzyme A biosynthesis bifunctional protein CoaBC (Q58323; experimental; PMID:16371361)
- Aliivibrio fischeri (strain ATCC 700601 / ES114) (Vibrio fischeri): coaBC, Coenzyme A biosynthesis bifunctional protein CoaBC (Q5E8M6; by sequence model)
- Arabidopsis thaliana (Mouse-ear cress): PPCS2, Phosphopantothenate--cysteine ligase 2 (Q9LZM3)
- Bacillus subtilis (strain 168): coaBC, Coenzyme A biosynthesis bifunctional protein CoaBC (O35033; by sequence model)
- Borreliella burgdorferi (strain ATCC 35210 / DSM 4680 / CIP 102532 / B31) (Borrelia burgdorferi): coaBC, Coenzyme A biosynthesis bifunctional protein CoaBC (O51752; by sequence model)
- Escherichia coli O6:H1 (strain CFT073 / ATCC 700928 / UPEC): coaBC, Coenzyme A biosynthesis bifunctional protein CoaBC (P0ABQ1; by sequence model)
- Haemophilus influenzae (strain ATCC 51907 / DSM 11121 / KW20 / Rd): coaBC, Coenzyme A biosynthesis bifunctional protein CoaBC (P44953; by sequence model)
- Mus musculus (Mouse): Ppcs, Phosphopantothenate--cysteine ligase (Q8VDG5; physiological direction left-to-right; by similarity)
- Mycobacterium bovis (strain ATCC BAA-935 / AF2122/97): coaBC, Coenzyme A biosynthesis bifunctional protein CoaBC (P67734; by sequence model)
- Mycobacterium tuberculosis (strain ATCC 25618 / H37Rv): coaBC, Coenzyme A biosynthesis bifunctional protein CoaBC (P9WNZ1; by sequence model)
- Mycobacterium tuberculosis (strain CDC 1551 / Oshkosh): coaBC, Coenzyme A biosynthesis bifunctional protein CoaBC (P9WNZ0; by sequence model)
- Mycolicibacterium smegmatis (strain ATCC 700084 / mc(2)155) (Mycobacterium smegmatis): coaBC, Coenzyme A biosynthesis bifunctional protein CoaBC (A0QWT2; by sequence model)
- Oryza sativa subsp. japonica (Rice): Os08g0176100, Phosphopantothenate--cysteine ligase 2 (Q0J7N5); Os02g0575200, Phosphopantothenate--cysteine ligase 1 (Q69S81)
- Saccharomyces cerevisiae (strain ATCC 204508 / S288c) (Baker's yeast): CAB2, Phosphopantothenate--cysteine ligase CAB2 (P40506)
- Synechocystis sp. (strain ATCC 27184 / PCC 6803 / Kazusa): coaBC, Coenzyme A biosynthesis bifunctional protein CoaBC (P73881; by sequence model)
- Thermococcus kodakarensis (strain ATCC BAA-918 / JCM 12380 / KOD1) (Pyrococcus kodakaraensis (strain KOD1)): coaBC, Coenzyme A biosynthesis bifunctional protein CoaBC (Q5JF17; by sequence model)
- Vibrio cholerae serotype O1 (strain ATCC 39315 / El Tor Inaba N16961): coaBC, Coenzyme A biosynthesis bifunctional protein CoaBC (Q9KVD1; by sequence model)
- Vibrio parahaemolyticus serotype O3:K6 (strain RIMD 2210633): coaBC, Coenzyme A biosynthesis bifunctional protein CoaBC (Q87T89; by sequence model)
- Vibrio vulnificus (strain CMCP6): coaBC, Coenzyme A biosynthesis bifunctional protein CoaBC (Q8DDX8; by sequence model)
- Vibrio vulnificus (strain YJ016): coaBC, Coenzyme A biosynthesis bifunctional protein CoaBC (Q7MPS9; by sequence model)

Literature: PMID:31337720, PMID:15530362
